Protein: CDC5
Species: Saccharomyces cerevisiae S288C
Database: Gene Ontology annotations (SGD)
Regulator gene: S000004603, polo kinase CDC5

Targets (1):
- HOF1 (S000004635), formin-binding protein HOF1: target of protein serine/threonine kinase activity, direct assay, PMID 21498574
